Caption: The schema was modified from Ref. . ENT = equilibrative nucleoside transporters, PAP = purple acid phosphatases, Apy = ectoapyrases or nucleoside triphosphate diphosphohydrolases (NTPDases), NSH = nucleoside hydrolases, 5NT = hypothetical 5′‐nucleotidases, PUP = hypothetical purine permeases.
Paper: Serendipita indica E5′NT modulates extracellular nucleotide levels in the plant apoplast and affects fungal colonization. Shadab Nizam, et al. EMBO Rep. 2019 Feb;20(2):e47430. PMC6362346, F6
Pathway figure: Serendipita indica E5′NT modulates extracellular nucleotide levels in the plant apoplast and affects fungal colonization
